EC 4.3.3.2: strictosidine synthase (BRENDA) (part 3 of 3)

Soltani, N.; Nazarian-Firouzabadi, F.; Shafeinia, A.; Sadr, A.S.; Shirali, M. The expression of terpenoid indole alkaloid (TIAs) pathway genes in Catharanthus roseus in response to salicylic acid treatment (2020), Mol. Biol. Rep., 47, 7009-7016 .
Organisms: Catharanthus roseus
Protein: STR1 (P18417)
Expression: up-regulated (significant upregulation in salicylic acid treatment (foliar application of 0.01 and 0.1 mM salicylic acid). Upregulation can result in a higher production rate of vinblastine and vincristine alkaloids)
Source tissue: leaf
Names used: str